3beta,4-Dimethyl-4-aza-5alpha-cholestane
KEGG compound C15336

Properties:
- Formula: C28H51N
- Exact mass: 401.4022
- Mol weight: 401.7112

Cross-references:
- PubChem: 17396333
- ChEBI: 79838
- NIKKAJI: J2.793.894I
